9-Phenanthrol (cpd08282) in ModelSEED biochemistry

formula C14H10O, charge 0, mass 194.0; SMILES Oc1cc2ccccc2c2ccccc12; InChIKey DZKIUEHLEXLYKM-UHFFFAOYSA-N

Synonyms: 9-Hydroxyphenanthrene

KEGG C11430

Formed in:
- Phenanthrene-9,10-oxide => 9-Phenanthrol (rxn07521)
- trans-9(S),10(S)-Dihydrodiolphenanthrene => H2O + 9-Phenanthrol (rxn07522)